Pathway: L-histidine degradation into L-glutamate
Organism: Photobacterium profundum (strain SS9)

Class: Amino-acid degradation

Sub-pathway: N-formimidoyl-L-glutamate from L-histidine
Step 1 of 3: Histidine ammonia-lyase, gene hutH (PBPRA2173), UniProt Q6LQ56, EC 4.3.1.3
  L-histidine = trans-urocanate + NH4(+) [RHEA:21232]
  Location: Cytoplasm
  Evidence for the pathway: by sequence model
Step 2 of 3: Urocanate hydratase, gene hutU (PBPRA2172), UniProt Q6LQ57, EC 4.2.1.49
  4-imidazolone-5-propanoate = trans-urocanate + H2O [RHEA:13101]
  Cofactors: NAD(+)
  Location: Cytoplasm
  Function: Catalyzes the conversion of urocanate to 4-imidazolone-5-propionate.
  Evidence for the pathway: by sequence model
Step 3 of 3: Imidazolonepropionase, gene hutI (PBPRA2170), UniProt Q6LQ59, EC 3.5.2.7
  4-imidazolone-5-propanoate + H2O = N-formimidoyl-L-glutamate [RHEA:23660]
  Cofactors: Zn(2+), Fe(3+)
  Location: Cytoplasm
  Function: Catalyzes the hydrolytic cleavage of the carbon-nitrogen bond in imidazolone-5-propanoate to yield N-formimidoyl-L-glutamate. It is the third step in the universal histidine degradation pathway.
  Evidence for the pathway: by sequence model

Sub-pathway: L-glutamate from N-formimidoyl-L-glutamate (hydrolase route)
Step 1 of 1: Formimidoylglutamase, gene hutG (PBPRA2171), UniProt Q6LQ58, EC 3.5.3.8
  N-formimidoyl-L-glutamate + H2O = formamide + L-glutamate [RHEA:22492]
  Cofactors: Mn(2+)
  Function: Catalyzes the conversion of N-formimidoyl-L-glutamate to L-glutamate and formamide.
  Evidence for the pathway: by sequence model
